# The Viral E3 CR1 (E3-CR1) Family (TC 9.B.410)

Transporter Classification Database family. Class 9: Incompletely Characterized Transport Systems; subclass 9.B: Putative transport proteins. 8 transport systems.

9.B.410.1.1  The human mastadenovirus-B (HAdV-B)-specific E3-CR1beta of 181 aas and 2 TMSs, a relatively small leader sequence at the N-terminus, and a large, very hydrophobic C-terminal TMS. The function is not defined, but it could be a redundant viroporin (Lakshmi Narayan and Kajon 2020).
  Example: E3-CR1β of human mastadenovirus-B (HAdV-B)
  Protein: T1UKI7 - E3 CR1-beta - Human mastadenovirus B - 1 TMS

9.B.410.1.2  E3 CR1-gamma1 of 204 aas and 2 TMSs, N- and C-terminal.
  Example: E3-CR!γ of Simian adenovirus 25
  Protein: AP_000324.1 - E3 CR1-gamma1 - Simian adenovirus 25 - 1 TMS

9.B.410.1.3  The E3 22.5 kDa protein of 199 aas and 2 TMSs, N- and C-terminal.
  Example: E3 22.5 protein of Simian adenovirus E22
  Protein: Q6QPG7 - E3 22.5 kDa - Simian adenovirus E22 - 2 TMS

9.B.410.2.1  Membrane protein RL13 of 306 aas and 2 TMSs, and small hydrophobic peak at the N-terminus, and a large hydrophobic peak at the C-terminus.
  Example: RL13 of Human cytomegalovirus (HHV-5) (Human herpesvirus 5)
  Protein: ALL26158.1 - membrane protein RL13 - Human betaherpesvirus 5 - 1 TMS

9.B.410.2.2  E3 32.1 kDa protein of 295 aas and 2 TMSs, N- and C-terminal.
  Example: E3 32.1 protein of Simian adenovirus 24
  Protein: Q6QP93 - E3 32.1 kDa - Simian adenovirus 24 - 2 TMS

9.B.410.2.3  Rh13.1 protein of 321 aas and 2 TMSs, N- and C-terminal.
  Example: Rh13.1 of Macacine betaherpesvirus 3
  Protein: APT40101.1 - Rh13.1 - Macacine betaherpesvirus 3 - 2 TMS

9.B.410.2.4  CR1-gamma (gpE3) protein of 274 aas and 2 TMSs, N- and C-terminal.
  Example: CR1γ of Human mastadenovirus D
  Protein: B6DUB3 - CR1-gamma - Human mastadenovirus D - 1 TMS

9.B.410.2.5  CEACAM1-like protein UL7, of 222 aas and 2 TMSs, N- and C-terminal. It plays a role in modulating the host immune response and affecting host cytokine production. It is structurally and functionally homolog of host CEACAM1, induces endothelial cell angiogenesis (Engel et al. 2011). It triggers hematopoietic progenitor cell and monocyte differentiation leading to virus reactivation (Engel et al. 2011).
  Example: UL7 of Human cytomegalovirus (strain AD169) (HHV-5) (Human herpesvirus 5)
  Protein: UL7 (P16743) - CEACAM1-like protein UL7 - Human cytomegalovirus (strain AD169) (HHV-5) (Human herpesvirus 5) - 2 TMS - Secreted